An enzyme

The enzyme described above: Deleted entry
EC 1.2.2.2
Class: Oxidoreductases > Acting on the aldehyde or oxo group of donors > With a cytochrome as acceptor

[Comment]
* Deleted entry: pyruvate dehydrogenase (cytochrome). Now covered by EC 1.2.5.1, pyruvate dehydrogenase (quinone)

[History]
* EC 1.2.2.2 created 1961, deleted 2010
